Reaction: D-glyceraldehyde 3-phosphate + 2 H(+) + acetaldehyde = 2-deoxy-D-ribose 5-phosphate
Mass and charge balanced.
Compounds:
- D-glyceraldehyde 3-phosphate (MNXM1372045; chebi:59776), C3H5O6P, charge -2, SMILES O=C[C@H](O)COP(=O)([O-])[O-]
- H(+) (MNXM1; mnx:PROTON), H, charge 1, SMILES [H+]
- acetaldehyde (MNXM75; chebi:15343), C2H4O, charge 0, SMILES CC=O
- 2-deoxy-D-ribose 5-phosphate (MNXM732593; chebi:16132), C5H11O7P, charge 0, SMILES O=CC[C@H](O)[C@H](O)COP(=O)(O)O

The same reaction in each source database:
- SABIO-RK: 2-Deoxy-D-ribose 5-phosphate = D-Glyceraldehyde 3-phosphate + Acetaldehyde

Names: deoxyribose-phosphate aldolase
EC numbers: 4.1.2.4 (deoxyribose-phosphate aldolase)
Source identifiers: SABIO-RK 64
MetaNetX MNXR153402
